Gabpb1: innate immunity interactions
Curated in InnateDB. Organism: Mus musculus.

Complex of 3 interactors (physical association; Il7r dna). electrophoretic mobility shift assay, PMID 15361867
Il7r interacts with Gabpb1 (physical association; Il7r dna). chromatin immunoprecipitation assays, T cell, spleen, PMID 15361867